# lysine---tRNA ligase
EC 6.1.1.6
Class: Ligases > Forming carbon-oxygen bonds > Ligases forming aminoacyl-tRNA and related compounds
Systematic name: L-lysine:tRNALys ligase (AMP-forming)
Also called: lysyl-tRNA synthetase; lysyl-transfer ribonucleate synthetase; lysyl-transfer RNA synthetase; L-lysine-transfer RNA ligase; lysine-tRNA synthetase; lysine translase

Reaction:
- ATP + L-lysine + tRNALys = AMP + diphosphate + L-lysyl-tRNALys

Reactions in KEGG:
- ATP + L-Lysine + tRNA(Lys) <=> AMP + Diphosphate + L-Lysyl-tRNA (R03658)

Substrates:
- ATP; L-lysine; tRNA(Lys)

Products:
- AMP; diphosphate; L-lysyl-tRNA(Lys)

Pathways:
- Aminoacyl-tRNA biosynthesis (map00970)

Orthologs:
- lysyl-tRNA synthetase, class II (KARS, lysS, K04567): human KARS1; budding yeast KRS1, MSK1; Arabidopsis ATKRS-1, OVA5; E. coli lysS, lysU
- lysyl-tRNA synthetase, class I (lysK, K04566)

History:
- EC 6.1.1.6 created 1961

References:
- ALLEN EH et al. Incorporation of amino acids into ribonucleic acid. I. The role of activating enzymes. J Biol Chem 235:1061-7 (1960) PMID:13792726
- Chlumecka V et al. Purification and properties of lysyl transfer ribonucleic acid synthetase from bakers' yeast. J Biol Chem 244:5481-8 (1969) PMID:4310598
- Lagerkvist U et al. Some properties of crystals of lysine transfer ribonucleic acid ligase from yeast. J Biol Chem 247:3897-9 (1972) PMID:4555953
- Stern R and Mehler AH. Lysyl-sRNA synthetase from Escherichia coli. Biochem Z 342:400-9 (1965) PMID:4284804
